TPRXL: innate immunity interactions
Curated in InnateDB. Organism: Homo sapiens.

APP interacts with TPRXL (physical association). protein array, PMID 21832049